Text mining of the figure suggests these Homo sapiens genes: SRC, PTEN, PDK1

Caption: A schematic illustration delineating the role of the AKT/Foxo3a/Bim pathway in selenite-induced apoptosis of CRC cells. Selenite treatment inhibited Src/PI3K/PDK1/AKT pathway and accumulation of FoxO3a in the nucleus possibly through induced ROS in CRC cells. On one hand, upregulated FoxO3a enhanced the transcription and expression of bim, which led to apoptosis. Additionally, PTEN was also upregulated by FoxO3a, indicating further regulation of AKT/FoxO3a/Bim signaling and apoptosis in response to selenite
Paper: PTEN-regulated AKT/FoxO3a/Bim signaling contributes to reactive oxygen species-mediated apoptosis in selenite-treated colorectal cancer cells. H Luo, et al. Cell Death Dis. 2013 Feb;4(2):e481. PMC3734838, F6
Pathway figure: Schematic illustration delineating the role of the AKT/Foxo3a/Bim pathway in selenite-induced apoptosis of CRC cells
